Beta-glucan biosynthesis: steps and enzymes across species

Class: Glycan metabolism. Curated in 1 organisms.

Members:
- Trafficking protein particle complex II-specific subunit 65, 1 protein
